Urate degradation in Bos taurus (Bovine)

Class: Purine metabolism

Sub-pathway: (S)-allantoin from urate
Step 1 of 3: Uricase, gene UOX, UniProt Q3MHG7, EC 1.7.3.3
  urate + O2 + H2O = 5-hydroxyisourate + H2O2 [RHEA:21368]
  Location: Peroxisome
  Function: Catalyzes the oxidation of uric acid to 5-hydroxyisourate, which is further processed to form (S)-allantoin.
Step 3 of 3: 2-oxo-4-hydroxy-4-carboxy-5-ureidoimidazoline decarboxylase, gene URAD, UniProt A5PJD0, EC 4.1.1.97
  5-hydroxy-2-oxo-4-ureido-2,5-dihydro-1H-imidazole-5-carboxylate + H(+) => (S)-allantoin + CO2 [RHEA:26301]
  Location: Peroxisome
